Acrolein (part 17 of 29)
Homo sapiens, Comparative Toxicogenomics Database, MeSH D000171

- [Air Pollutants results in increased abundance of [Acrolein co-treated with methacrylaldehyde co-treated with alpha-pinene co-treated with Ozone]] which results in decreased expression of NORAD mRNA (PMID 32699268)
- [Acrolein co-treated with methacrylaldehyde co-treated with alpha-pinene co-treated with Ozone] results in decreased expression of NOTCH2 mRNA (PMID 32699268)
- [Acrolein co-treated with methacrylaldehyde co-treated with Ozone] results in increased expression of NOTCH2 mRNA (PMID 32845096)
- [Air Pollutants results in increased abundance of [Acrolein co-treated with methacrylaldehyde co-treated with alpha-pinene co-treated with Ozone]] which results in decreased expression of NOTCH2 mRNA (PMID 32699268)
- [Acrolein co-treated with methacrylaldehyde co-treated with alpha-pinene co-treated with Ozone] results in increased expression of NOTCH2NLC mRNA (PMID 32699268)
- [Air Pollutants results in increased abundance of [Acrolein co-treated with methacrylaldehyde co-treated with alpha-pinene co-treated with Ozone]] which results in increased expression of NOTCH2NLC mRNA (PMID 32699268)
- [Acrolein co-treated with methacrylaldehyde co-treated with alpha-pinene co-treated with Ozone] results in increased oxidation of NPAT mRNA (PMID 32699268)
- [Air Pollutants results in increased abundance of [Acrolein co-treated with methacrylaldehyde co-treated with alpha-pinene co-treated with Ozone]] which results in increased oxidation of NPAT mRNA (PMID 32699268)
- [Acrolein co-treated with methacrylaldehyde co-treated with alpha-pinene co-treated with Ozone] results in increased oxidation of NPC2 mRNA (PMID 32699268)
- [Air Pollutants results in increased abundance of [Acrolein co-treated with methacrylaldehyde co-treated with alpha-pinene co-treated with Ozone]] which results in increased oxidation of NPC2 mRNA (PMID 32699268)
- [Acrolein co-treated with methacrylaldehyde co-treated with alpha-pinene co-treated with Ozone] results in increased oxidation of NPHP3 mRNA (PMID 32699268)
- [Air Pollutants results in increased abundance of [Acrolein co-treated with methacrylaldehyde co-treated with alpha-pinene co-treated with Ozone]] which results in increased oxidation of NPHP3 mRNA (PMID 32699268)
- [Acrolein co-treated with methacrylaldehyde co-treated with Ozone] results in increased expression of NPHP3-ACAD11 mRNA (PMID 32845096)
- [Acrolein co-treated with methacrylaldehyde co-treated with alpha-pinene co-treated with Ozone] results in decreased expression of NPIPB5 mRNA (PMID 32699268)
- [Air Pollutants results in increased abundance of [Acrolein co-treated with methacrylaldehyde co-treated with alpha-pinene co-treated with Ozone]] which results in decreased expression of NPIPB5 mRNA (PMID 32699268)
- [Acrolein co-treated with methacrylaldehyde co-treated with alpha-pinene co-treated with Ozone] results in increased expression of and results in increased oxidation of NPLOC4 mRNA (PMID 32699268)
- [Acrolein co-treated with methacrylaldehyde co-treated with Ozone] results in increased expression of NPLOC4 mRNA (PMID 32845096)
- [Air Pollutants results in increased abundance of [Acrolein co-treated with methacrylaldehyde co-treated with alpha-pinene co-treated with Ozone]] which results in increased expression of and results in increased oxidation of NPLOC4 mRNA (PMID 32699268)
- [Acrolein co-treated with methacrylaldehyde co-treated with alpha-pinene co-treated with Ozone] results in increased oxidation of NPM3 mRNA (PMID 32699268)
- [Air Pollutants results in increased abundance of [Acrolein co-treated with methacrylaldehyde co-treated with alpha-pinene co-treated with Ozone]] which results in increased oxidation of NPM3 mRNA (PMID 32699268)
- [Acrolein co-treated with methacrylaldehyde co-treated with Ozone] results in increased expression of NPR2 mRNA (PMID 32845096)
- [Acrolein co-treated with methacrylaldehyde co-treated with alpha-pinene co-treated with Ozone] results in decreased expression of NPRL3 mRNA (PMID 32699268)
- [Air Pollutants results in increased abundance of [Acrolein co-treated with methacrylaldehyde co-treated with alpha-pinene co-treated with Ozone]] which results in decreased expression of NPRL3 mRNA (PMID 32699268)
- [Acrolein co-treated with methacrylaldehyde co-treated with alpha-pinene co-treated with Ozone] results in increased oxidation of NR3C1 mRNA (PMID 32699268)
- [Acrolein co-treated with methacrylaldehyde co-treated with Ozone] results in increased oxidation of NR3C1 mRNA (PMID 32845096)
- [Air Pollutants results in increased abundance of [Acrolein co-treated with methacrylaldehyde co-treated with alpha-pinene co-treated with Ozone]] which results in increased oxidation of NR3C1 mRNA (PMID 32699268)
- [Acrolein co-treated with methacrylaldehyde co-treated with alpha-pinene co-treated with Ozone] results in increased oxidation of NRDC mRNA (PMID 32699268)
- [Acrolein co-treated with methacrylaldehyde co-treated with Ozone] results in increased oxidation of NRDC mRNA (PMID 32845096)
- [Air Pollutants results in increased abundance of [Acrolein co-treated with methacrylaldehyde co-treated with alpha-pinene co-treated with Ozone]] which results in increased oxidation of NRDC mRNA (PMID 32699268)
- [Acrolein co-treated with methacrylaldehyde co-treated with alpha-pinene co-treated with Ozone] results in increased expression of NRSN2 mRNA (PMID 32699268)
- [Air Pollutants results in increased abundance of [Acrolein co-treated with methacrylaldehyde co-treated with alpha-pinene co-treated with Ozone]] which results in increased expression of NRSN2 mRNA (PMID 32699268)
- [Acrolein co-treated with methacrylaldehyde co-treated with alpha-pinene co-treated with Ozone] results in decreased expression of NSD1 mRNA (PMID 32699268)
- [Air Pollutants results in increased abundance of [Acrolein co-treated with methacrylaldehyde co-treated with alpha-pinene co-treated with Ozone]] which results in decreased expression of NSD1 mRNA (PMID 32699268)
- [Acrolein co-treated with methacrylaldehyde co-treated with alpha-pinene co-treated with Ozone] results in decreased expression of and results in increased oxidation of NSD2 mRNA (PMID 32699268)
- [Air Pollutants results in increased abundance of [Acrolein co-treated with methacrylaldehyde co-treated with alpha-pinene co-treated with Ozone]] which results in decreased expression of and results in increased oxidation of NSD2 mRNA (PMID 32699268)
- [Acrolein co-treated with methacrylaldehyde co-treated with Ozone] results in decreased expression of NSRP1 mRNA (PMID 32845096)
- [Acrolein co-treated with methacrylaldehyde co-treated with alpha-pinene co-treated with Ozone] results in increased expression of NT5C2 mRNA (PMID 32699268)
- [Acrolein co-treated with methacrylaldehyde co-treated with Ozone] results in increased expression of NT5C2 mRNA (PMID 32845096)
- [Air Pollutants results in increased abundance of [Acrolein co-treated with methacrylaldehyde co-treated with alpha-pinene co-treated with Ozone]] which results in increased expression of NT5C2 mRNA (PMID 32699268)
- [Acrolein co-treated with methacrylaldehyde co-treated with alpha-pinene co-treated with Ozone] results in decreased expression of NT5C3A mRNA (PMID 32699268)
- [Air Pollutants results in increased abundance of [Acrolein co-treated with methacrylaldehyde co-treated with alpha-pinene co-treated with Ozone]] which results in decreased expression of NT5C3A mRNA (PMID 32699268)
- [Acrolein co-treated with methacrylaldehyde co-treated with alpha-pinene co-treated with Ozone] results in increased expression of NT5C3B mRNA (PMID 32699268)
- [Air Pollutants results in increased abundance of [Acrolein co-treated with methacrylaldehyde co-treated with alpha-pinene co-treated with Ozone]] which results in increased expression of NT5C3B mRNA (PMID 32699268)
- [Acrolein co-treated with methacrylaldehyde co-treated with alpha-pinene co-treated with Ozone] results in decreased expression of NT5DC3 mRNA (PMID 32699268)
- [Air Pollutants results in increased abundance of [Acrolein co-treated with methacrylaldehyde co-treated with alpha-pinene co-treated with Ozone]] which results in decreased expression of NT5DC3 mRNA (PMID 32699268)
- [Acrolein co-treated with methacrylaldehyde co-treated with alpha-pinene co-treated with Ozone] results in increased oxidation of NTHL1 mRNA (PMID 32699268)
- [Air Pollutants results in increased abundance of [Acrolein co-treated with methacrylaldehyde co-treated with alpha-pinene co-treated with Ozone]] which results in increased oxidation of NTHL1 mRNA (PMID 32699268)
- [Acrolein co-treated with methacrylaldehyde co-treated with alpha-pinene co-treated with Ozone] results in decreased expression of NUB1 mRNA (PMID 32699268)
- [Air Pollutants results in increased abundance of [Acrolein co-treated with methacrylaldehyde co-treated with alpha-pinene co-treated with Ozone]] which results in decreased expression of NUB1 mRNA (PMID 32699268)
- [Acrolein co-treated with methacrylaldehyde co-treated with alpha-pinene co-treated with Ozone] results in increased oxidation of NUBP2 mRNA (PMID 32699268)
- [Acrolein co-treated with methacrylaldehyde co-treated with Ozone] results in increased oxidation of NUBP2 mRNA (PMID 32845096)
- [Air Pollutants results in increased abundance of [Acrolein co-treated with methacrylaldehyde co-treated with alpha-pinene co-treated with Ozone]] which results in increased oxidation of NUBP2 mRNA (PMID 32699268)
- [Acrolein co-treated with methacrylaldehyde co-treated with alpha-pinene co-treated with Ozone] results in increased oxidation of NUBPL mRNA (PMID 32699268)
- [Air Pollutants results in increased abundance of [Acrolein co-treated with methacrylaldehyde co-treated with alpha-pinene co-treated with Ozone]] which results in increased oxidation of NUBPL mRNA (PMID 32699268)
- [Acrolein co-treated with methacrylaldehyde co-treated with alpha-pinene co-treated with Ozone] results in increased oxidation of NUCB1 mRNA (PMID 32699268)
- [Acrolein co-treated with methacrylaldehyde co-treated with Ozone] results in increased expression of NUCB1 mRNA (PMID 32845096)
- [Air Pollutants results in increased abundance of [Acrolein co-treated with methacrylaldehyde co-treated with alpha-pinene co-treated with Ozone]] which results in increased oxidation of NUCB1 mRNA (PMID 32699268)
- [Acrolein co-treated with methacrylaldehyde co-treated with alpha-pinene co-treated with Ozone] results in increased oxidation of NUCB2 mRNA (PMID 32699268)
- [Air Pollutants results in increased abundance of [Acrolein co-treated with methacrylaldehyde co-treated with alpha-pinene co-treated with Ozone]] which results in increased oxidation of NUCB2 mRNA (PMID 32699268)
- [Acrolein co-treated with methacrylaldehyde co-treated with alpha-pinene co-treated with Ozone] results in increased oxidation of NUDT16L1 mRNA (PMID 32699268)
- [Air Pollutants results in increased abundance of [Acrolein co-treated with methacrylaldehyde co-treated with alpha-pinene co-treated with Ozone]] which results in increased oxidation of NUDT16L1 mRNA (PMID 32699268)
- [Acrolein co-treated with methacrylaldehyde co-treated with alpha-pinene co-treated with Ozone] results in decreased expression of and results in increased oxidation of NUMB mRNA (PMID 32699268)
- [Acrolein co-treated with methacrylaldehyde co-treated with Ozone] results in decreased expression of NUMB mRNA (PMID 32845096)
- [Air Pollutants results in increased abundance of [Acrolein co-treated with methacrylaldehyde co-treated with alpha-pinene co-treated with Ozone]] which results in decreased expression of and results in increased oxidation of NUMB mRNA (PMID 32699268)
- [Acrolein co-treated with methacrylaldehyde co-treated with alpha-pinene co-treated with Ozone] results in increased oxidation of NUP160 mRNA (PMID 32699268)
- [Acrolein co-treated with methacrylaldehyde co-treated with Ozone] results in increased oxidation of NUP160 mRNA (PMID 32845096)
- [Air Pollutants results in increased abundance of [Acrolein co-treated with methacrylaldehyde co-treated with alpha-pinene co-treated with Ozone]] which results in increased oxidation of NUP160 mRNA (PMID 32699268)
- [Acrolein co-treated with methacrylaldehyde co-treated with alpha-pinene co-treated with Ozone] results in increased expression of NUP214 mRNA (PMID 32699268)
- [Air Pollutants results in increased abundance of [Acrolein co-treated with methacrylaldehyde co-treated with alpha-pinene co-treated with Ozone]] which results in increased expression of NUP214 mRNA (PMID 32699268)
- [Acrolein co-treated with methacrylaldehyde co-treated with alpha-pinene co-treated with Ozone] results in increased oxidation of NUP50 mRNA (PMID 32699268)
- [Air Pollutants results in increased abundance of [Acrolein co-treated with methacrylaldehyde co-treated with alpha-pinene co-treated with Ozone]] which results in increased oxidation of NUP50 mRNA (PMID 32699268)
- [Acrolein co-treated with methacrylaldehyde co-treated with alpha-pinene co-treated with Ozone] results in increased expression of and results in increased oxidation of NUP85 mRNA (PMID 32699268)
- [Air Pollutants results in increased abundance of [Acrolein co-treated with methacrylaldehyde co-treated with alpha-pinene co-treated with Ozone]] which results in increased expression of and results in increased oxidation of NUP85 mRNA (PMID 32699268)
- [Acrolein co-treated with methacrylaldehyde co-treated with alpha-pinene co-treated with Ozone] results in increased oxidation of NUP93 mRNA (PMID 32699268)
- [Acrolein co-treated with methacrylaldehyde co-treated with Ozone] results in increased oxidation of NUP93 mRNA (PMID 32845096)
- [Air Pollutants results in increased abundance of [Acrolein co-treated with methacrylaldehyde co-treated with alpha-pinene co-treated with Ozone]] which results in increased oxidation of NUP93 mRNA (PMID 32699268)
- [Acrolein co-treated with methacrylaldehyde co-treated with Ozone] results in increased oxidation of NUP98 mRNA (PMID 32845096)
- [Acrolein co-treated with methacrylaldehyde co-treated with alpha-pinene co-treated with Ozone] results in increased expression of and results in increased oxidation of NUSAP1 mRNA (PMID 32699268)
- [Acrolein co-treated with methacrylaldehyde co-treated with Ozone] results in increased oxidation of NUSAP1 mRNA (PMID 32845096)
- [Air Pollutants results in increased abundance of [Acrolein co-treated with methacrylaldehyde co-treated with alpha-pinene co-treated with Ozone]] which results in increased expression of and results in increased oxidation of NUSAP1 mRNA (PMID 32699268)
- [Acrolein co-treated with methacrylaldehyde co-treated with alpha-pinene co-treated with Ozone] results in decreased expression of NXF1 mRNA (PMID 32699268)
- [Air Pollutants results in increased abundance of [Acrolein co-treated with methacrylaldehyde co-treated with alpha-pinene co-treated with Ozone]] which results in decreased expression of NXF1 mRNA (PMID 32699268)
- [Acrolein co-treated with methacrylaldehyde co-treated with alpha-pinene co-treated with Ozone] results in increased oxidation of NXPE3 mRNA (PMID 32699268)
- [Air Pollutants results in increased abundance of [Acrolein co-treated with methacrylaldehyde co-treated with alpha-pinene co-treated with Ozone]] which results in increased oxidation of NXPE3 mRNA (PMID 32699268)
- [Acrolein co-treated with methacrylaldehyde co-treated with alpha-pinene co-treated with Ozone] results in increased expression of OCIAD1 mRNA (PMID 32699268)
- [Air Pollutants results in increased abundance of [Acrolein co-treated with methacrylaldehyde co-treated with alpha-pinene co-treated with Ozone]] which results in increased expression of OCIAD1 mRNA (PMID 32699268)
- [Acrolein co-treated with methacrylaldehyde co-treated with alpha-pinene co-treated with Ozone] results in increased expression of OCIAD2 mRNA (PMID 32699268)
- [Air Pollutants results in increased abundance of [Acrolein co-treated with methacrylaldehyde co-treated with alpha-pinene co-treated with Ozone]] which results in increased expression of OCIAD2 mRNA (PMID 32699268)
- [Acrolein co-treated with methacrylaldehyde co-treated with alpha-pinene co-treated with Ozone] results in decreased expression of and results in increased oxidation of ODF2 mRNA (PMID 32699268)
- [Acrolein co-treated with methacrylaldehyde co-treated with Ozone] results in decreased expression of ODF2 mRNA (PMID 32845096)
- [Air Pollutants results in increased abundance of [Acrolein co-treated with methacrylaldehyde co-treated with alpha-pinene co-treated with Ozone]] which results in decreased expression of and results in increased oxidation of ODF2 mRNA (PMID 32699268)
- [Acrolein co-treated with methacrylaldehyde co-treated with alpha-pinene co-treated with Ozone] results in increased oxidation of ODR4 mRNA (PMID 32699268)
- [Air Pollutants results in increased abundance of [Acrolein co-treated with methacrylaldehyde co-treated with alpha-pinene co-treated with Ozone]] which results in increased oxidation of ODR4 mRNA (PMID 32699268)
- [Acrolein co-treated with methacrylaldehyde co-treated with alpha-pinene co-treated with Ozone] results in decreased expression of OGFR mRNA (PMID 32699268)
- [Air Pollutants results in increased abundance of [Acrolein co-treated with methacrylaldehyde co-treated with alpha-pinene co-treated with Ozone]] which results in decreased expression of OGFR mRNA (PMID 32699268)
- [Acrolein co-treated with methacrylaldehyde co-treated with alpha-pinene co-treated with Ozone] results in decreased expression of OGFRL1 mRNA (PMID 32699268)
- [Air Pollutants results in increased abundance of [Acrolein co-treated with methacrylaldehyde co-treated with alpha-pinene co-treated with Ozone]] which results in decreased expression of OGFRL1 mRNA (PMID 32699268)
- [Acrolein co-treated with methacrylaldehyde co-treated with alpha-pinene co-treated with Ozone] results in increased expression of OGG1 mRNA (PMID 32699268)
- [Air Pollutants results in increased abundance of [Acrolein co-treated with methacrylaldehyde co-treated with alpha-pinene co-treated with Ozone]] which results in increased expression of OGG1 mRNA (PMID 32699268)
- [Acrolein co-treated with methacrylaldehyde co-treated with alpha-pinene co-treated with Ozone] results in decreased expression of and results in increased oxidation of OPA1 mRNA (PMID 32699268)
- [Air Pollutants results in increased abundance of [Acrolein co-treated with methacrylaldehyde co-treated with alpha-pinene co-treated with Ozone]] which results in decreased expression of and results in increased oxidation of OPA1 mRNA (PMID 32699268)
- [Acrolein co-treated with methacrylaldehyde co-treated with alpha-pinene co-treated with Ozone] results in increased oxidation of OS9 mRNA (PMID 32699268)
- [Acrolein co-treated with methacrylaldehyde co-treated with Ozone] results in increased oxidation of OS9 mRNA (PMID 32845096)
- [Air Pollutants results in increased abundance of [Acrolein co-treated with methacrylaldehyde co-treated with alpha-pinene co-treated with Ozone]] which results in increased oxidation of OS9 mRNA (PMID 32699268)
- [Acrolein co-treated with methacrylaldehyde co-treated with alpha-pinene co-treated with Ozone] results in decreased expression of OSBPL2 mRNA (PMID 32699268)
- [Air Pollutants results in increased abundance of [Acrolein co-treated with methacrylaldehyde co-treated with alpha-pinene co-treated with Ozone]] which results in decreased expression of OSBPL2 mRNA (PMID 32699268)
- [Acrolein co-treated with methacrylaldehyde co-treated with alpha-pinene co-treated with Ozone] results in increased expression of OSBPL3 mRNA (PMID 32699268)
- [Acrolein co-treated with methacrylaldehyde co-treated with Ozone] results in increased expression of OSBPL3 mRNA (PMID 32845096)
- [Air Pollutants results in increased abundance of [Acrolein co-treated with methacrylaldehyde co-treated with alpha-pinene co-treated with Ozone]] which results in increased expression of OSBPL3 mRNA (PMID 32699268)
- [Acrolein co-treated with methacrylaldehyde co-treated with alpha-pinene co-treated with Ozone] results in increased oxidation of OSBPL5 mRNA (PMID 32699268)
- [Acrolein co-treated with methacrylaldehyde co-treated with Ozone] results in increased oxidation of OSBPL5 mRNA (PMID 32845096)
- [Air Pollutants results in increased abundance of [Acrolein co-treated with methacrylaldehyde co-treated with alpha-pinene co-treated with Ozone]] which results in increased oxidation of OSBPL5 mRNA (PMID 32699268)
- [Acrolein co-treated with methacrylaldehyde co-treated with alpha-pinene co-treated with Ozone] results in increased oxidation of OSBPL8 mRNA (PMID 32699268)
- [Acrolein co-treated with methacrylaldehyde co-treated with Ozone] results in increased oxidation of OSBPL8 mRNA (PMID 32845096)
- [Air Pollutants results in increased abundance of [Acrolein co-treated with methacrylaldehyde co-treated with alpha-pinene co-treated with Ozone]] which results in increased oxidation of OSBPL8 mRNA (PMID 32699268)
- [Acrolein co-treated with methacrylaldehyde co-treated with alpha-pinene co-treated with Ozone] results in increased expression of OSBPL9 mRNA (PMID 32699268)
- [Acrolein co-treated with methacrylaldehyde co-treated with Ozone] results in decreased expression of OSBPL9 mRNA (PMID 32845096)
- [Air Pollutants results in increased abundance of [Acrolein co-treated with methacrylaldehyde co-treated with alpha-pinene co-treated with Ozone]] which results in increased expression of OSBPL9 mRNA (PMID 32699268)
- [Acrolein co-treated with methacrylaldehyde co-treated with alpha-pinene co-treated with Ozone] results in decreased expression of OSGIN2 mRNA (PMID 32699268)
- [Air Pollutants results in increased abundance of [Acrolein co-treated with methacrylaldehyde co-treated with alpha-pinene co-treated with Ozone]] which results in decreased expression of OSGIN2 mRNA (PMID 32699268)
- [Acrolein co-treated with methacrylaldehyde co-treated with alpha-pinene co-treated with Ozone] results in decreased expression of OTUD3 mRNA (PMID 32699268)
- [Air Pollutants results in increased abundance of [Acrolein co-treated with methacrylaldehyde co-treated with alpha-pinene co-treated with Ozone]] which results in decreased expression of OTUD3 mRNA (PMID 32699268)
- [Acrolein co-treated with methacrylaldehyde co-treated with alpha-pinene co-treated with Ozone] results in increased oxidation of OXA1L mRNA (PMID 32699268)
- [Air Pollutants results in increased abundance of [Acrolein co-treated with methacrylaldehyde co-treated with alpha-pinene co-treated with Ozone]] which results in increased oxidation of OXA1L mRNA (PMID 32699268)
- [Acrolein co-treated with methacrylaldehyde co-treated with alpha-pinene co-treated with Ozone] results in increased oxidation of OXCT1 mRNA (PMID 32699268)
- [Air Pollutants results in increased abundance of [Acrolein co-treated with methacrylaldehyde co-treated with alpha-pinene co-treated with Ozone]] which results in increased oxidation of OXCT1 mRNA (PMID 32699268)
- [Acrolein co-treated with methacrylaldehyde co-treated with alpha-pinene co-treated with Ozone] results in increased oxidation of PABPC1 mRNA (PMID 32699268)
- [Acrolein co-treated with methacrylaldehyde co-treated with Ozone] results in increased oxidation of PABPC1 mRNA (PMID 32845096)
- [Air Pollutants results in increased abundance of [Acrolein co-treated with methacrylaldehyde co-treated with alpha-pinene co-treated with Ozone]] which results in increased oxidation of PABPC1 mRNA (PMID 32699268)
- [Acrolein co-treated with methacrylaldehyde co-treated with alpha-pinene co-treated with Ozone] results in increased expression of and results in increased oxidation of PACSIN2 mRNA (PMID 32699268)
- [Air Pollutants results in increased abundance of [Acrolein co-treated with methacrylaldehyde co-treated with alpha-pinene co-treated with Ozone]] which results in increased expression of and results in increased oxidation of PACSIN2 mRNA (PMID 32699268)
- [Acrolein co-treated with methacrylaldehyde co-treated with alpha-pinene co-treated with Ozone] results in increased oxidation of PAFAH1B2 mRNA (PMID 32699268)
- [Air Pollutants results in increased abundance of [Acrolein co-treated with methacrylaldehyde co-treated with alpha-pinene co-treated with Ozone]] which results in increased oxidation of PAFAH1B2 mRNA (PMID 32699268)
- [Acrolein co-treated with methacrylaldehyde co-treated with alpha-pinene co-treated with Ozone] results in increased oxidation of PAICS mRNA (PMID 32699268)
- [Acrolein co-treated with methacrylaldehyde co-treated with Ozone] results in increased oxidation of PAICS mRNA (PMID 32845096)
- [Air Pollutants results in increased abundance of [Acrolein co-treated with methacrylaldehyde co-treated with alpha-pinene co-treated with Ozone]] which results in increased oxidation of PAICS mRNA (PMID 32699268)
- [Acrolein co-treated with methacrylaldehyde co-treated with alpha-pinene co-treated with Ozone] results in increased oxidation of PAK4 mRNA (PMID 32699268)
- [Air Pollutants results in increased abundance of [Acrolein co-treated with methacrylaldehyde co-treated with alpha-pinene co-treated with Ozone]] which results in increased oxidation of PAK4 mRNA (PMID 32699268)
- [Acrolein co-treated with methacrylaldehyde co-treated with alpha-pinene co-treated with Ozone] results in decreased expression of PALM2AKAP2 mRNA (PMID 32699268)
- [Air Pollutants results in increased abundance of [Acrolein co-treated with methacrylaldehyde co-treated with alpha-pinene co-treated with Ozone]] which results in decreased expression of PALM2AKAP2 mRNA (PMID 32699268)
- [Acrolein co-treated with methacrylaldehyde co-treated with alpha-pinene co-treated with Ozone] results in increased oxidation of PAM mRNA (PMID 32699268)
- [Air Pollutants results in increased abundance of [Acrolein co-treated with methacrylaldehyde co-treated with alpha-pinene co-treated with Ozone]] which results in increased oxidation of PAM mRNA (PMID 32699268)
- [Acrolein co-treated with methacrylaldehyde co-treated with alpha-pinene co-treated with Ozone] results in increased expression of PAN2 mRNA (PMID 32699268)
- [Acrolein co-treated with methacrylaldehyde co-treated with Ozone] results in decreased expression of PAN2 mRNA (PMID 32845096)
- [Air Pollutants results in increased abundance of [Acrolein co-treated with methacrylaldehyde co-treated with alpha-pinene co-treated with Ozone]] which results in increased expression of PAN2 mRNA (PMID 32699268)
- [Acrolein co-treated with methacrylaldehyde co-treated with alpha-pinene co-treated with Ozone] results in decreased expression of PANK3 mRNA (PMID 32699268)
- [Air Pollutants results in increased abundance of [Acrolein co-treated with methacrylaldehyde co-treated with alpha-pinene co-treated with Ozone]] which results in decreased expression of PANK3 mRNA (PMID 32699268)
- [Acrolein co-treated with methacrylaldehyde co-treated with alpha-pinene co-treated with Ozone] results in increased oxidation of PAPOLA mRNA (PMID 32699268)
- [Acrolein co-treated with methacrylaldehyde co-treated with Ozone] results in increased oxidation of PAPOLA mRNA (PMID 32845096)
- [Air Pollutants results in increased abundance of [Acrolein co-treated with methacrylaldehyde co-treated with alpha-pinene co-treated with Ozone]] which results in increased oxidation of PAPOLA mRNA (PMID 32699268)
- [Acrolein co-treated with methacrylaldehyde co-treated with alpha-pinene co-treated with Ozone] results in increased oxidation of PAPSS1 mRNA (PMID 32699268)
- [Air Pollutants results in increased abundance of [Acrolein co-treated with methacrylaldehyde co-treated with alpha-pinene co-treated with Ozone]] which results in increased oxidation of PAPSS1 mRNA (PMID 32699268)
- [Acrolein co-treated with methacrylaldehyde co-treated with alpha-pinene co-treated with Ozone] results in decreased expression of PARD6B mRNA (PMID 32699268)
- [Air Pollutants results in increased abundance of [Acrolein co-treated with methacrylaldehyde co-treated with alpha-pinene co-treated with Ozone]] which results in decreased expression of PARD6B mRNA (PMID 32699268)
- [Acrolein co-treated with methacrylaldehyde co-treated with alpha-pinene co-treated with Ozone] results in increased oxidation of PARP1 mRNA (PMID 32699268)
- [Air Pollutants results in increased abundance of [Acrolein co-treated with methacrylaldehyde co-treated with alpha-pinene co-treated with Ozone]] which results in increased oxidation of PARP1 mRNA (PMID 32699268)
- benzyloxycarbonyl-valyl-alanyl-aspartic acid analog inhibits the reaction [Acrolein results in increased cleavage of PARP1 protein] (PMID 29964147)
- TP53 protein affects the reaction [Acrolein results in increased cleavage of PARP1 protein] (PMID 29964147)
- [Acrolein co-treated with methacrylaldehyde co-treated with Ozone] results in decreased expression of PARP11 mRNA (PMID 32845096)
- [Acrolein co-treated with methacrylaldehyde co-treated with alpha-pinene co-treated with Ozone] results in decreased expression of PARP6 mRNA (PMID 32699268)
- [Air Pollutants results in increased abundance of [Acrolein co-treated with methacrylaldehyde co-treated with alpha-pinene co-treated with Ozone]] which results in decreased expression of PARP6 mRNA (PMID 32699268)
